estrone (Homo sapiens): relations recorded in Comparative Toxicogenomics Database

estrone is used to produce 17beta-estradiol [PMID 8099587, 12732193, 12943747, 19027824].
estrone reacts with androgen.